MIBiG BGC0002036: dehydrofosmidomycin

Organism: Streptomyces lavendulae (NCBI taxon 1914)
Biosynthetic class: other
Locus: JNXL01000002.1, positions 7497-23800
Annotation: completeness unknown, quality questionable.

Compounds
- dehydrofosmidomycin: bioactivity: antibacterial

Genes, in cluster order
- ctg2_1. predicted role: biosynthetic, additional; domains mod_KS, hyb_KS, itr_KS, tra_KS, ketoacyl-synt, PKS_KS
- ctg2_2. predicted role: biosynthetic, additional; domains PCMT
- ctg2_3. predicted role: biosynthetic, additional; domain order oMT
- ctg2_4. predicted role: biosynthetic, additional; domain order TauD
- ctg2_5
- ctg2_6
- ctg2_7
- ctg2_8. predicted role: biosynthetic; domain order Aminotran_1_2
- ctg2_9
- ctg2_10
- ctg2_11. predicted role: biosynthetic; domains phosphonates, phosphonates-like, PEP_mutase
- ctg2_12. predicted role: biosynthetic; domains TPP_enzyme_N, TPP_enzyme_C
- ctg2_13. predicted role: biosynthetic; domain order Aminotran_5

References: doi:10.1038/s41589-019-0343-1